MNXR205738: reaction in the MetaNetX namespace

Reaction: S-adenosyl-L-homocysteine + tRNA-Containing-N7-Methylguanine + H(+) = S-adenosyl-L-methionine + tRNA-Guanine
Mass and charge balanced.

The same reaction in each source database:
- VMH HMR_9520: h + S-Adenosyl-L-homocysteine + tRNA-Containing-N7-Methylguanine => S-Adenosyl-L-methionine + tRNA-Guanine
